Regulon: ARR2 regulon
Species: Arabidopsis thaliana
Database: ATRM (Arabidopsis Transcriptional Regulatory Map)
Regulator gene: AT4G16110, response regulator 2

Activated targets (2):
- ERF1 (AT3G23240), ethylene response factor 1: PMID 15282545
- ARR6 (AT5G62920), response regulator 6: PMID 11842139, 12417700, 16407152
